indole-3-acetate degradation IV

Organism: Arabidopsis thaliana
Source: AraCyc 15.0

Reactions in order:
1. indole-3-acetate + H2O + an oxidized electron acceptor => 2-oxo-indole-3-acetate + a reduced electron acceptor (RXN-3181)
   no enzyme is linked to this step in the database
2. indole-3-acetate + L-aspartate + ATP => H+ + indole-3-acetyl-L-aspartate + AMP + diphosphate (EC 6.3; RXN-2946)
   enzyme: indole-3-acetyl-aspartate synthetase, encoded by AT2G23170.1, AT4G27260.1, AT1G28130.1; evidence: experimental, PMID 15659623
   enzyme: indole-3-acetyl-asparate synthetase, encoded by AT4G37390.1; evidence: experimental, PMID 15659623
   enzyme: indole-3-acetyl-aspatate synthetase, encoded by AT1G59500.1; evidence: experimental, PMID 15659623
   enzyme: indole-3-acetyl-aspartate synthetase, encoded by AT5G13370.1, AT5G13380.1, AT5G13350.1, AT5G13360.3; evidence: computational
   enzyme: AT2G47750.1, encoded by AT2G47750.1; evidence: computational
   enzyme: AT2G14960.1, encoded by AT2G14960.1; evidence: computational
   enzyme: indole-3-acetyl-aspartate synthetase, encoded by AT5G54510.1; evidence: experimental, PMID 15659623. Note: This enzyme does not appear to be active in IAA-Asp formation below pH 7.5 and it has a pH optimum of 9. At this pH the formation of IAA-Asp is 244 nmol/min/mg [PMID 15659623].  IAA-Asp has been detected in Arabidopsis thaliana [PMID 11743128].
3. indole-3-acetyl-L-aspartate => 2-oxindole-3-acetyl-L-aspartate (RXN-3184)
   no enzyme is linked to this step in the database
4. a glucosylated D-glucose acceptor + 2-oxo-indole-3-acetate => a non glucosylated D-glucose acceptor + 2-oxindole-3-acetyl-beta-D-glucose (EC 2.4.1; RXN-9088)
   no enzyme is linked to this step in the database
   follows step 1

Genes (12): GH3.3, BRU6, GH3.4, AT5G13370, AT5G13380, WES1, GH3.9, GH3.1, AT5G13350, GH3.17, AT5G13360, DFL1

Identifier: PWY-2021
Synonyms: indole-3-acetic acid degradation IV; IAA catabolism IV; IAA turnover IV; IAA degradation IV
Pathway class: Indole-3-acetate Inactivation
Evidence: experimental
References: PMID 9733548, 17548096

Summary:
The plant hormone indole-3-acetic acid (IAA) can be degraded (inactivated) via either decarboxylative or non-decarboxylative oxidation. Decarboxylative oxidation involves plant peroxidase. The pathway and role of decarboxylative oxidation in IAA metabolism in higher plants are not clear. Studies in varies plants on non-decarboxylative oxidation suggest it is the major catabolic route of IAA. Different plant species however employ different initial steps in non-decarboxylative oxidation. Maize readily oxidizes free IAA whereas hybrid aspen oxidizes aspartic acid-conjugated IAA (IAA-asp). Arabidopsis, on the other hand, oxidizes both free IAA and IAA-asp. These representative pathways are curated separately in the Metacyc database. 

Several steps in the degradation pathway in Arabidopsis are proposed based on in-vivo feeding experiments performed with plants during vegetative growth. The low IAA concentrations (0.5 uM) used in the initial feeding experiments are near the endogenous level [PMID 9733548]. At 0.5 uM most of the fed IAA enters the OxIAA branch. The final compound in this branch was originally identified as an OxIAA-hexose [PMID 9733548]. But, subsequent analyses demonstrate the existence of OxIAA-glucose in untreated Arabidopsis seedlings [PMID 17548096]. Feeding studies with radiolabeled OxIAA confirm that this compound can be glucosylated in vivo, and no other hexoses were found to be attached to OxIAA in that study [PMID 17548096]. Interestingly, radiolabeled indole-3-acetyl-N-beta-D-glucose can also be incorporated into OxIAA-glucose, but there is evidence that the radiolabeled IAA-glucose can be deglucosylated to radiolabeled IAA in these experiements, and can then proceed down the normal OxIAA branch of the pathway. A radiolabeled glucose moeity will be required to ascertain if indole-3-acetyl-N-beta-D-glucose can be directly oxidized in Arabidopsis. 

At higher auxin concentrations (5 uM), there is a marked induction of the IAA-asp branch indicating differential regulation of the pathway at different auxin levels [PMID 9733548]. Further oxidation of IAA-asp is only detected when very high levels of IAA are fed to the plants [PMID 9733548]. No enzyme or gene information is available for the pathway.
